# ssrS-ygfA

Organism: Escherichia coli K-12 MG1655
Source: RegulonDB 14.5
Location: 3055983-3056789, forward strand
Promoter sequences: the transcription start is the capital letter

Genes in order:
1. ssrS (b2911): 6S RNA
2. fau (b2912): 5-formyltetrahydrofolate cyclo-ligase

Transcription units:
- ssrS, fau, from promoter ssrSp1 (sigma70), start -9 from ssrS, sequence cgaaaaaactaaccaaaactttgaatgacacttttcggtttactgtggtagagtaaccgtGaagacaaaatttctctgaga; activated by Fis; repressed by H-NS, Lrp, StpA. Strong evidence, PMID 15550566, 2579060.
- ssrS, fau, from promoter ssrSp2 (sigma70), start -224 from ssrS, sequence gcagcggacgatctgaaccaacggttgcaagatctgaaagaacgcactagagtcacaaatActgaacagttggtcttcatt; repressed by H-NS, Lrp, StpA, Fis. Strong evidence, PMID 15550566, 2579060.
- ssrS, from promoter ssrSp2 (sigma70), start -224 from ssrS, sequence gcagcggacgatctgaaccaacggttgcaagatctgaaagaacgcactagagtcacaaatActgaacagttggtcttcatt; repressed by H-NS, Lrp, StpA, Fis; ends at a mapped terminator. Strong evidence, PMID 21036909.
- ssrS, from promoter ssrSp1 (sigma70), start -9 from ssrS, sequence cgaaaaaactaaccaaaactttgaatgacacttttcggtttactgtggtagagtaaccgtGaagacaaaatttctctgaga; activated by Fis; repressed by H-NS, Lrp, StpA; ends at a mapped terminator. Weak evidence, PMID 21036909.
- ssrS, from promoter ssrSp (sigma38), start -224 from ssrS, sequence gcagcggacgatctgaaccaacggttgcaagatctgaaagaacgcactagagtcacaaatActgaacagttggtcttcatt; repressed by Fis, StpA, Lrp, H-NS; ends at a mapped terminator. Strong evidence, PMID 21036909.
- ssrS, fau, from promoter ssrSp (sigma38), start -224 from ssrS, sequence gcagcggacgatctgaaccaacggttgcaagatctgaaagaacgcactagagtcacaaatActgaacagttggtcttcatt; repressed by Fis, StpA, Lrp, H-NS. Strong evidence, PMID 15550566, 2579060.
